iodixanol
Canis lupus familiaris, Comparative Toxicogenomics Database, MeSH C044834

Effects on cell and tissue processes:
- iodixanol results in increased regulation of blood pressure, in Cardiovascular System (PMID 1917406)
